Frs3: innate immunity interactions
Curated in InnateDB. Organism: Mus musculus.

- Fgfr1 interacts with Frs3 (physical association). anti tag coimmunoprecipitation, epithelial cell, teratocarcinoma cell line, PMID 16887332
- Phosphorylation of Frs3 by Ulk2 (phosphorylation reaction; Ulk2 as enzyme, Frs3 as enzyme target). in-gel kinase assay, epithelial cell, embryonic kidney cell line, PMID 16887332
- Ulk2 interacts with Frs3 (physical association). pull down, epithelial cell, embryonic kidney cell line, PMID 16887332; anti tag coimmunoprecipitation, epithelial cell, embryonic kidney cell line, PMID 16887332